Reaction class: S1a-S2a:*-C1b:C1a-C1a
KEGG reaction class RC00196 (atom-type changes at the reaction centre, the different atoms and the matched atoms)

Substrate-product pairs:
- L-Methionine / Methanethiol

Reactions:
- O-Acetyl-L-homoserine + Methanethiol <=> L-Methionine + Acetate (R00651)
- L-Methionine + H2O <=> Methanethiol + Ammonia + 2-Oxobutanoate (R00654)
- L-Methionine <=> Methanethiol + 2-Aminobut-2-enoate (R08635)

Pathways:
- Cysteine and methionine metabolism (rn00270)
- Metabolic pathways (rn01100)

Orthologs:
- O-acetylhomoserine (thiol)-lyase [EC:2.5.1.49] (K01740)
- methionine-gamma-lyase [EC:4.4.1.11] (K01761)
